Theoretical model depicting potential interactions in the intra-S checkpoint signaling pathway
The Human Tim/Tipin Complex Coordinates an Intra-S Checkpoint Response to UV That Slows Replication Fork Displacement . Keziban Ünsal-Kaçmaz, et al. Mol Cell Biol. 2007 Apr;27(8):3131-3142. PMC1899931, F8

Theoretical model depicting potential interactions in the intra-S checkpoint signaling pathway. (A) After UV-induced DNA damage, the Tim-Tipin complex brings Chk1 to sites of ssDNA coated with RPA, where the ATR/ATRIP/TopBP1 complex phosphorylates multiple molecules of Chk1 that diffuse away from the stalled fork to transduce signal throughout the nucleus (). This model differs from that of Gotter et al. (), as DNA damage did not destabilize the interaction between Tipin and RPA in checkpoint-competent HEK293T cells (Fig. ). Thus, with uncoupling of helicase and polymerase activities at sites of stalled replication forks, the increased amount of RPA-coated DNA increases the opportunity for Tim/Tipin/Chk1 complexes to interact with ATR/ATRIP/TopBP1 complexes to phosphorylate and activate Chk1. (B) Tipin molecules may be loaded onto DNA by RPA. When Tim is depleted by siRNA, loading of Tipin at replication forks may inhibit DNA chain elongation. (C) Tipin inhibits DNA chain elongation and replication fork progression, and this activity is inhibited by Tim. Chk1 also preserves replication fork progression (), and this may be through an effect on Tipin or the Tim/Tipin complex (indicated by “?”).

Candidate Homo sapiens genes, from OCR of the figure and alias matching: TOPBP1, ATR, ATRIP, TIMELESS, TIPIN
